PIP4K2C: pathway-derived functional interactions
Reactome functional interaction network. Organism: Homo sapiens.

- PIP4K2C is functionally linked, without direction, to [same complex] PIP4K2A, PIP4K2B.